Organism: Halalkalibacterium halodurans (strain ATCC BAA-125 / DSM 18197 / FERM 7344 / JCM 9153 / C-125) (Bacillus halodurans)

Member: UDP-glucose 4-epimerase, gene galE (BH1108), UniProt Q9KDV3, EC 5.1.3.2
  UDP-alpha-D-glucose = UDP-alpha-D-galactose [RHEA:22168]
  Cofactors: NAD(+)
  Function: Involved in the metabolism of galactose. Catalyzes the conversion of UDP-galactose (UDP-Gal) to UDP-glucose (UDP-Glc) through a mechanism involving the transient reduction of NAD (By similarity).
Member: Galactokinase, gene galK (BH1107), UniProt Q9KDV4, EC 2.7.1.6
  alpha-D-galactose + ATP = alpha-D-galactose 1-phosphate + ADP + H(+) [RHEA:13553]
  Location: Cytoplasm
  Function: Catalyzes the transfer of the gamma-phosphate of ATP to D-galactose to form alpha-D-galactose-1-phosphate (Gal-1-P).
  Evidence for the pathway: by sequence model
Member: Galactose-1-phosphate uridylyltransferase, gene galT (BH1109), UniProt Q9KDV2, EC 2.7.7.12
  alpha-D-galactose 1-phosphate + UDP-alpha-D-glucose = alpha-D-glucose 1-phosphate + UDP-alpha-D-galactose [RHEA:13989]
  Location: Cytoplasm

Pathway: galactose metabolism (carbohydrate metabolism) in Halalkalibacterium halodurans (strain ATCC BAA-125 / DSM 18197 / FERM 7344 / JCM 9153 / C-125) (Bacillus halodurans).
